Curated chemical-gene interactions, Comparative Toxicogenomics Database
Organism: Mus musculus

Interactions in context:
- NT5C1A protein results in decreased susceptibility to the compound (PMID 16362297)
- NT5C1A protein results in decreased susceptibility to [Fluorouracil co-treated with the compound] (PMID 16362297)

Effects on cell and tissue processes:
- the compound inhibits the reaction [oligomycin A results in increased negative regulation of ATP biosynthetic process], in Myocytes, Cardiac, Cell Line (PMID 28942281)
- the compound inhibits the reaction [Oxygen deficiency results in increased negative regulation of ATP biosynthetic process], in Myocytes, Cardiac, Cell Line (PMID 28942281)
- the compound results in decreased positive regulation of mitochondrial membrane potential, in Myocytes, Cardiac, Cell Line (PMID 28942281)

Compound: Cladribine (MeSH D017338)
